Acot3 (MGI:MGI:2159619)
GO-CAM causal activity model. Organism: Mus musculus.

Annotated activities:
- Acot3 has fatty acyl-CoA hydrolase activity [PMID 15007068]
Other statements:
- Acot3 (located in cytosol) [PMID 15007068]